# ATL1 homo-oligomer complex

Organism: Homo sapiens
Source: CORUM
Cell line: COS-7 cells
Purification: coimmunoprecipitation; cross-linking study; chromatography technology; two hybrid array
Reference: PMID 14506257

Yeast two-hybrid analyses and co-immunoprecipitation studies demonstrated that atlastin-1 can self-associate, and gel-exclusion chromatography and chemical cross-linking studies indicated that atlastin-1 exists as an oligomer in vivo, most likely a tetramer. Membrane fractionation and protease protection assays revealed that atlastin-1 is an integral membrane protein with two predicted transmembrane domains; both the N-terminal GTP-binding and C-terminal domains are exposed to the cytoplasm. Together, these findings indicate that the SPG3A protein atlastin-1 is a multimeric integral membrane GTPase that may be involved in Golgi membrane dynamics or vesicle trafficking. ATL1 (558 aa) = splice variant/isoform.

Subunits (1):
- ATL1 (atlastin GTPase 1): Atlastin-1

Synonyms: Atlastin-1 homo-oligomer complex; SPG3A homo-oligomer complex
Functions: membrane protein complex
